Reaction: PMF (MNXM01) [side 1] + octanoyl-CoA (MNXM1093479) [side 1] + diphosphate (MNXM11) [side 1] + AMP (MNXM728294) [side 1] = PMF (MNXM01) [side 2] + ATP (MNXM3) [side 1] + CoA (MNXM727276) [side 1] + octanoate (MNXM750) [side 2]
Mass and charge balanced. Transport between compartments.

The same reaction in each source database:
- BiGG: AMP C10H12N5O7P [cytosol] + H+ [cytosol] + Octanoyl-CoA (n-C8:0CoA) [cytosol] + Diphosphate [cytosol] = ATP C10H12N5O13P3 [cytosol] + Coenzyme A [cytosol] + H+ [periplasm] + Octanoate (n-C8:0) [periplasm]
- Rhea: octanoate(out) + ATP(in) + CoA(in) + H(+)(out) = octanoyl-CoA(in) + AMP(in) + diphosphate(in) + H(+)(in)

Names: Fatty-acid-CoA ligase (octanoate transport via vectoral Co-A coupling)

Source identifiers: BiGG FACOAL80t2pp, Rhea 51824
MetaNetX MNXR191039
